Tricarboxylic acid cycle in Anaplasma marginale (strain St. Maries)

Class: Carbohydrate metabolism

Sub-pathway: succinate from succinyl-CoA (ligase route)
Step 1 of 1: Succinate--CoA ligase [ADP-forming] subunit beta, gene sucC (AM231), UniProt Q5PBI8, EC 6.2.1.5
  succinyl-CoA + ADP + phosphate => succinate + ATP + CoA [RHEA:17661]
  succinyl-CoA + GDP + phosphate => GTP + succinate + CoA [RHEA:22120]
  Cofactors: Mg(2+)
  Evidence for the pathway: by sequence model
